Automatic matches of the figure's words to Homo sapiens gene names (unchecked): ATAD3C, TMEM121, IZUMO3, IZUMO2, CAMK2D, AKAP5, CD9, CAMK2G, IZUMO4, TEX101, LYPD4, LYPD2, CACNG2, GRIA4, GRIA3, MYO6, EPB41L1, AREG, LY6G6D, CAMK2A, UBE3A, PSCA, TGFA, SPACA1, LRFN1, LY6H, GRIA1, ADAM18, LY6G6C, CAMK2B, SPACA4, LYPD3, EGFR, PIK3CA, ERBB2, LY6K, DLGAP1, LYPD6B, ERBB3, MAPK12, DLG3, PIK3R1, TANC1, CTNNB1, GRIK2, CTNNA1, RHOA, RAC1, CDC42, LRFN4, ACP6, ARHGAP15, LRFN2, APC, RHOC, RAC2, TSSK2, PLEKHA2, PTPN13
Automatic matches of the figure's words to Mus musculus gene names (unchecked): Tmem121, Izumo3, Izumo2, Camk2d, Akap5, Cd9, Camk2g, Izumo4, Tex101, Lypd4, Lypd2, Cacng2, Gria4, Gria3, Myo6, Epb41l1, Areg, Ly6g6d, Camk2a, Ube3a, Psca, Tgfa, Spaca1, Lrfn1, Ly6h, Gria1, Adam18, Ly6g6c, Camk2b, Spaca4, Lypd3, Egfr, Pik3ca, Erbb2, Ly6k, Dlgap1, Lypd6b, Erbb3, Mapk12, Dlg3, Pik3r1, Tanc1, Ctnnb1, Grik2, Ctnna1, Rhoa, Rac1, Cdc42, Lrfn4, Acp6, Arhgap15, Lrfn2, Apc, Rhoc, Rac2, Tssk2, Plekha2, Ptpn13

Caption: ADAM18 interactome. One of four hypothetical proteins (ADAM18, CAC2PBS, vimentin variant III, FAM81B) was further analyzed using bioinformatics tools including BLAST and functional domain search. ADAM18 interactome was established using PPI map software STRING 11.0 (http://string-db.org/) by adding a seed (ADAM18) in the query and applied 50/50 first and second shell interactions. The ADAM18 interactome shows a functional, indirect association and direct physical interactions. ADAM18 interactions in DR are derived from eight sources, including neighborhood, gene fusion, co-occurrence, high-throughput interaction experiments, and published knowledge (PubMed). ADAM18-UBE3A interaction shows a potential ubiquitin signaling by ubiquitin ligase E3A. Our ADAM18 interactome implies that phosphorylation signaling through ADAM18 may go through ADAM18-TGFA-EGFR-RHOA for one direction, as well as ADAM18-ESR1-PI3K-RAC1-CDC42-RAC2 pathway for the other direction
Paper: Mechanistic dissection of diabetic retinopathy using the protein-metabolite interactome. Ambrose Teru Patrick, et al. J Diabetes Metab Disord. 2020 Dec;19(2):829-848. PMC7843730, F2
Pathway figure: Mechanistic dissection of diabetic retinopathy using the protein-metabolite interactome
